NrdR regulon
Geobacter uraniumreducens Rf4, RegPrecise 3

Biological process: Deoxyribonucleotide biosynthesis
Effector: Deoxyribonucleotides
Regulator family: NrdR
Regulator locus tag: Gura_2184
Regulog: NrdR - Desulfuromonadales
Regulator type: Transcription factor
Regulation mode: repressor
Size: 1 genes in 1 operons
Method: comparative genomics reconstruction; positions are relative to the first gene's start codon

Regulated operons:
Operon nrdJ
  Sites: GCCATACATGTTGTGG at -100 (score 5.1); CCACAAAATGTGGTAT at -68 (score 4.3)
  nrdJ (Gura_2259): Ribonucleotide reductase of class II (coenzyme B12-dependent) (EC 1.17.4.1)
